7-cyano-7-deazaguanine biosynthesis in Polaromonas naphthalenivorans (strain CJ2)

Class: Purine metabolism

Member: 7-cyano-7-deazaguanine synthase, gene queC (Pnap_0636), UniProt A1VJX7, EC 6.3.4.20
  7-carboxy-7-carbaguanine + NH4(+) + 2 ATP => 7-cyano-7-carbaguanine + 2 AMP + 2 diphosphate + 2 H(+) [RHEA:27982]
  7-carboxy-7-carbaguanine + ATP + H(+) => 7-carboxyadenylyl-7-carbaguanine + diphosphate [RHEA:85175]
  7-carboxyadenylyl-7-carbaguanine + NH4(+) => 7-amido-7-carbaguanine + AMP + 2 H(+) [RHEA:85179]
  7-amido-7-carbaguanine + ATP => 7-iminomethyladenylyl-7-carbaguanine + diphosphate [RHEA:85183]
  7-iminomethyladenylyl-7-carbaguanine => 7-cyano-7-carbaguanine + AMP + H(+) [RHEA:85187]
  Cofactors: Zn(2+)
  Evidence for the pathway: by sequence model
